Causal activity model. Organism: Caenorhabditis elegans.

1. DNA-binding transcription factor activity, enabled by atfs-1 [evidence, sequence similarity: GO_REF:0000002, PMID 20188671]
   occurs in: nucleus [PMID 22700657]
   part of: defense response to Gram-negative bacterium [PMID 25274306]

Gene products: atfs-1

Model: ATFS-1 pathway in C. elegans intestinal immune response